Organism: Homo sapiens
Source: CORUM
Cell line: COS-7 cells
Purification: coimmunoprecipitation
Reference: PMID 12657639

Subunits (3):
- DLG5 (discs large MAGUK scaffold protein 5): Disks large homolog 5
- CTNNB1 (catenin beta 1): Catenin beta-1
- SORBS3 (sorbin and SH3 domain containing 3): Vinexin

Complex: DLG5-SORBS3-CTNNB1 complex
Functions: cell-cell junction
